Relations of Homo sapiens 6beta-hydroxytestosterone in Recon X, through Pathway Commons
These relations were computed from reaction records, so a cited paper may support only one of the underlying steps.

6beta-hydroxytestosterone is produced from testosterone [PMID 2722762, 9644715, 11160876, 15548719, 15579107].